Compound: Phytic acid
KEGG compound C01204
Also called: Phytate; myo-Inositol hexakisphosphate; 1D-myo-Inositol 1,2,3,4,5,6-hexakisphosphate; D-myo-Inositol 1,2,3,4,5,6-hexakisphosphate; myo-Inositol 1,2,3,4,5,6-hexakisphosphate; Inositol 1,2,3,4,5,6-hexakisphosphate; 1D-myo-Inositol hexakisphosphate

Properties
  Formula: C6H18O24P6
  Exact mass: 659.8614
  Mol weight: 660.04

Reactions
  Phytic acid + H2O <=> D-myo-Inositol 1,2,4,5,6-pentakisphosphate + Orthophosphate (R03371, EC 3.1.3.62, 3.1.3.8)
  Phytic acid + H2O <=> Inositol 1,2,3,5,6-pentakisphosphate + Orthophosphate (R03372, EC 3.1.3.26)
  Phytic acid + ADP <=> 1D-myo-Inositol 1,3,4,5,6-pentakisphosphate + ATP (R05202, EC 2.7.1.158)
  5-PP-InsP5 + H2O <=> Phytic acid + Orthophosphate (R05779, EC 3.6.1.52)
  ATP + Phytic acid <=> ADP + 1-Diphosinositol pentakisphosphate (R05799, EC 2.7.4.24)
  Phytic acid + H2O <=> 1L-myo-Inositol 1,2,3,4,6-pentakisphosphate + Orthophosphate (R07583, EC 3.1.3.72)
  ATP + Phytic acid <=> ADP + 5-PP-InsP5 (R09087, EC 2.7.4.21)

Pathways
  Inositol phosphate metabolism (map00562)
  Metabolic pathways (map01100)
  Phosphatidylinositol signaling system (map04070)

Modules
  Inositol phosphate metabolism, Ins(1,3,4)P3 => phytate (M00132)

Classification
  Risk category of Japanese OTC drugs > Third-class OTC drugs > Inorganic and organic chemicals > Phytin

Cross-references
  CAS: 83-86-3
  PubChem: 4428
  ChEBI: 17401 187038
  PDB-CCD: I6P[PDBj] IHP[PDBj]
  NIKKAJI: J9.332G
